Organism: Streptomyces coelicolor A3(2)
Source: Abasy Atlas

Targets (1):
- SCO7223, monooxygenase: weak evidence

Regulon: SCO7222 regulon
